A KEGG ortholog group

Pathways:
  Herpes simplex virus 1 infection (map05168)
  Lipid and atherosclerosis (map05417)

Functional classification:
  KEGG Orthology (KO) > Brite Hierarchies > Protein families: genetic information processing > Transcription factors
  KEGG Orthology (KO) > Brite Hierarchies > Protein families: genetic information processing > Transcription machinery
  Transcription factors > Eukaryotic type > Helix-turn-helix > Homeo domain POU
  Transcription machinery > Eukaryotic type > RNA polymerase III system > Other transcription-related factors > Octamer transcription factors

Name of this ortholog: POU domain transcription factor, class 2
KEGG ortholog K09364
Symbol: POU2F, OTF

Genes in model organisms:
  Homo sapiens (human): POU2F3, POU2F1, POU2F2
  Mus musculus (house mouse): Pou2f1, Pou2f2, Pou2f3
  Drosophila melanogaster (fruit fly): pdm2, nub
  Rattus norvegicus (rat): Pou2f3, Pou2f2, Pou2f1
  Danio rerio (zebrafish): pou2f2a, pou2f1b, pou2f3, pou2f2b

References:
  Inamoto S et al. The cyclin-dependent kinase-activating kinase (CAK) assembly factor, MAT1, targets and enhances CAK activity on the POU domains of octamer transcription factors. J Biol Chem 272:29852-8 (1997) PMID:9368058
  Tanaka M et al. Promoter-selective activation domains in Oct-1 and Oct-2 direct differential activation of an snRNA and mRNA promoter. Cell 68:755-67 (1992) PMID:1739980
  Luchina NN et al. Human Oct-1L isoform has tissue-specific expression pattern similar to Oct-2. Immunol Lett 85:237-41 (2003) doi:10.1016/S0165-2478(02)00179-7
